Organism: Nocardiaceae
Source: RegPrecise 3
Regulator type: Transcription factor
Regulation mode: repressor
Genomes: Rhodococcus sp. RHA1 (10 genes); Nocardia farcinica IFM 10152 (7 genes)
Most common sites: CGATTGAAACGGTTCATTTC, GGACTGAAGCGATTCAAGAG, CTCTTGAATCGCTTCAGTCC, GAAATGAACCGTTTCAATCG, GTATTGAAACGTTTCAACGA

Regulated gene orthologs, most conserved first:
- rhaR (Transcriptional regulator of rhamnose utilization, LacI family): 2 of 2 genomes (RHA1_ro04084, nfa32970)
- rhaM (L-rhamnose mutarotase): 2 of 2 genomes (RHA1_ro04089, nfa32910)
- rhaI (Predicted L-rhamnose isomerase RhaI (EC 5.3.1.14)): 2 of 2 genomes (RHA1_ro04090, nfa32930)
- rhaEW (Predicted rhamnulose-1-phosphate aldolase (EC 4.1.2.19) / Predicted lactaldehyde dehydrogenase (EC 1.2.1.22)): 2 of 2 genomes (RHA1_ro04092, nfa32940)
- rhaB (Rhamnulokinase (EC 2.7.1.5)): 2 of 2 genomes (RHA1_ro04093, nfa32950)
- rhaG (L-rhamnose ABC transporter, duplicated ATP-binding component): 1 of 2 genomes (RHA1_ro04085)
- rhaJ (L-rhamnose ABC transporter, permease component 2): 1 of 2 genomes (RHA1_ro04086)
- rhaH (L-rhamnose ABC transporter, permease component 1): 1 of 2 genomes (RHA1_ro04087)
- rhaF (L-rhamnose ABC transporter, periplasmic rhamnose-binding protein): 1 of 2 genomes (RHA1_ro04088)
- rhaY (Predicted L-rhamnose permease RhaY): 1 of 2 genomes (nfa32920)
- lldD (L-lactate dehydrogenase (EC 1.1.2.3)): 1 of 2 genomes (nfa32960)

Regulog: RhaR - Nocardiaceae
Biological process: Rhamnose utilization
Effector: Rhamnose
Regulator family: LacI
